Pyridoxal 5'-phosphate salvage in Rhizorhabdus wittichii (strain DSM 6014 / CCUG 31198 / JCM 15750 / NBRC 105917 / EY 4224 / RW1) (Sphingomonas wittichii)

Class: Cofactor metabolism

Sub-pathway: pyridoxal 5'-phosphate from pyridoxamine 5'-phosphate
Step 1 of 1: Pyridoxine/pyridoxamine 5'-phosphate oxidase, gene pdxH (Swit_4754), UniProt A5VFM5, EC 1.4.3.5
  pyridoxamine 5'-phosphate + O2 + H2O = pyridoxal 5'-phosphate + H2O2 + NH4(+) [RHEA:15817]
  pyridoxine 5'-phosphate + O2 = pyridoxal 5'-phosphate + H2O2 [RHEA:15149]
  Cofactors: FMN
  Function: Catalyzes the oxidation of either pyridoxine 5'-phosphate (PNP) or pyridoxamine 5'-phosphate (PMP) into pyridoxal 5'-phosphate (PLP).
  Evidence for the pathway: by sequence model

Sub-pathway: pyridoxal 5'-phosphate from pyridoxine 5'-phosphate
Step 1 of 1: Pyridoxine/pyridoxamine 5'-phosphate oxidase, gene pdxH (Swit_4754), UniProt A5VFM5, EC 1.4.3.5
  pyridoxamine 5'-phosphate + O2 + H2O = pyridoxal 5'-phosphate + H2O2 + NH4(+) [RHEA:15817]
  pyridoxine 5'-phosphate + O2 = pyridoxal 5'-phosphate + H2O2 [RHEA:15149]
  Cofactors: FMN
  Evidence for the pathway: by sequence model
